enabled by pheta1 Drer
GO-CAM causal activity model. Organism: Danio rerio.
Gene products: pheta1, pheta2

Activities:
1. activity of pheta1 [mutant phenotype: PMID 32152089]
   part of: cilium assembly [PMID 32152089]
2. activity of pheta1 [mutant phenotype: PMID 32152089]
   part of: cranial skeletal system development [PMID 32152089]
3. activity of pheta2 [mutant phenotype: PMID 32152089]
   part of: cranial skeletal system development [PMID 32152089]
4. activity of pheta2 [mutant phenotype: PMID 32152089]
   part of: cilium assembly [PMID 32152089]